Organism: Aquifex aeolicus (strain VF5)

Sub-pathway: heme O from protoheme
Step 1 of 1: Protoheme IX farnesyltransferase, gene ctaB (aq_154), UniProt O66544, EC 2.5.1.141
  heme b + (2E,6E)-farnesyl diphosphate + H2O = Fe(II)-heme o + diphosphate [RHEA:28070]
  Location: Cell inner membrane; Multi-pass membrane protein
  Evidence for the pathway: by sequence model

Pathway: heme O biosynthesis (porphyrin-containing compound metabolism) in Aquifex aeolicus (strain VF5).
